Variant: CYP11B2 deficiency
KEGG variant 1585v2, Homo sapiens
Type: Loss of function
Gene: CYP11B2  cytochrome P450 family 11 subfamily B member 2

Variations:
* mutations; OmimVar: 124080

Networks:
* Steroid hormone biosynthesis (nt06019)

Diseases:
* Aldosterone synthase deficiency (H00258)

References:
* Cohen T et al. Selective hypoaldosteronism in Iranian Jews: An autosomal recessive trait. Clin Genet 11:25-30 (1977) PMID:830445
* Mitsuuchi Y et al. Congenitally defective aldosterone biosynthesis in humans: inactivation of the P-450C18 gene (CYP11B2) due to nucleotide deletion in CMO I deficient patients. Biochem Biophys Res Commun 190:864-9 (1993) PMID:8439335
